Olfr503 (MGI:MGI:3030337)
Organism: Mus musculus
Type: Gene Ontology causal activity model

Annotated activities:
- Or52n4b acts causally upstream of or within sensory perception of smell [PMID 14611657]
- Or52n4b acts causally upstream of or within G protein-coupled receptor signaling pathway [PMID 14611657]
- Or52n4b has olfactory receptor activity [PMID 14611657]
Other statements:
- Or52n4b (located in membrane) [PMID 14611657]